Curated chemical-gene interactions, Comparative Toxicogenomics Database
Organism: Colossoma macropomum

The compound results in decreased activity of protein:
- ACHE (PMID 20872688)

Compound: Carbofuran (MeSH D002235)
